probable tonB-dependent receptor (PA1271)

Organism: Pseudomonas aeruginosa PAO1
Location: Outer Membrane Vesicle
General function: cobalamin transport, transport
Specific function: receptor activity, transporter activity, cobalamin transporter activity